Tricarboxylic acid cycle in Rickettsia canadensis (strain McKiel)

Class: Carbohydrate metabolism

Sub-pathway: succinate from succinyl-CoA (ligase route)
Step 1 of 1: Succinate--CoA ligase [ADP-forming] subunit beta, gene sucC (A1E_03180), UniProt A8EYY8, EC 6.2.1.5
  succinyl-CoA + ADP + phosphate => succinate + ATP + CoA [RHEA:17661]
  succinyl-CoA + GDP + phosphate => GTP + succinate + CoA [RHEA:22120]
  Cofactors: Mg(2+)
  Function: Succinyl-CoA synthetase functions in the citric acid cycle (TCA), coupling the hydrolysis of succinyl-CoA to the synthesis of either ATP or GTP and thus represents the only step of substrate-level phosphorylation in the TCA. The beta subunit provides nucleotide specificity of the enzyme and binds the substrate succinate, while the binding sites for coenzyme A and phosphate are found in the alpha subunit.
  Evidence for the pathway: by sequence model
